Reaction: 2,6-Dichloroindophenol + Progesterone <-> 1-Dehydroprogesterone + Reduced 2,6-dichlorophenolindophenol (SABIO-RK)

Mycobacterium tuberculosis: 3-oxosteroid 1-dehydrogenase (EC 1.3.99.4), kstD (P71864). Source: 3-Keto-5alpha-steroid Delta(1)-dehydrogenase from Rhodococcus erythropolis SQ1 and its orthologue in Mycobacterium tuberculosis H37Rv are highly specific enzymes that function in cholesterol catabolism (PMID 18031290).
  - Progesterone + 2,6-Dichloroindophenol => 1-Dehydroprogesterone + Reduced 2,6-dichlorophenolindophenol; cofactor FAD; rate law Michaelis-Menten; recombinant; pH 7.4, 30 °C; concentration(2,6-Dichloroindophenol) 8e-05 M, Km(Progesterone) 6.5e-05 ± 4e-06 M
Rhodococcus erythropolis: 3-oxosteroid 1-dehydrogenase (EC 1.3.99.4), kstD3 (A9QAE5). Source: 3-Keto-5alpha-steroid Delta(1)-dehydrogenase from Rhodococcus erythropolis SQ1 and its orthologue in Mycobacterium tuberculosis H37Rv are highly specific enzymes that function in cholesterol catabolism (PMID 18031290).
  - 2,6-Dichloroindophenol + Progesterone => 1-Dehydroprogesterone + Reduced 2,6-dichlorophenolindophenol; cofactor FAD; rate law Michaelis-Menten; recombinant; pH 7.4, 30 °C; Km(Progesterone) 2.9e-05 ± 6e-06 M, concentration(2,6-Dichloroindophenol) 8e-05 M
Rhodococcus erythropolis: 3-oxosteroid 1-dehydrogenase (EC 1.3.99.4), kstD2 (Q8RLT5). Source: 3-Keto-5alpha-steroid Delta(1)-dehydrogenase from Rhodococcus erythropolis SQ1 and its orthologue in Mycobacterium tuberculosis H37Rv are highly specific enzymes that function in cholesterol catabolism (PMID 18031290).
  - 2,6-Dichloroindophenol + Progesterone => 1-Dehydroprogesterone + Reduced 2,6-dichlorophenolindophenol; cofactor FAD; rate law Michaelis-Menten; recombinant; pH 7.4, 30 °C; concentration(2,6-Dichloroindophenol) 8e-05 M, Km(Progesterone) 3e-06 ± 1e-06 M
Rhodococcus erythropolis: 3-oxosteroid 1-dehydrogenase (EC 1.3.99.4), kstD1 (Q9RA02). Source: 3-Keto-5alpha-steroid Delta(1)-dehydrogenase from Rhodococcus erythropolis SQ1 and its orthologue in Mycobacterium tuberculosis H37Rv are highly specific enzymes that function in cholesterol catabolism (PMID 18031290).
  - 2,6-Dichloroindophenol + Progesterone => Reduced 2,6-dichlorophenolindophenol + 1-Dehydroprogesterone; cofactor FAD; rate law Michaelis-Menten; recombinant; pH 7.4, 30 °C; Km(Progesterone) 1.8e-05 ± 2e-06 M, concentration(2,6-Dichloroindophenol) 8e-05 M